Crosstalk between the insulin/IGF signalling pathways and the potential targeting of let-7
Downregulation of the let-7 family of microRNAs may promote insulin receptor/insulin-like growth factor signalling pathways in pancreatic ductal adenocarcinoma. Ekene Emmanuel Nweke, et al. Oncol Lett. 2020 Sep;20(3):2613-2620. PMC7400736, Figure 4

Crosstalk between the insulin/IGF signalling pathways and the potential targeting of let-7. The upregulation of let-7 microRNAs may block the overexpression of components of the INSR/IGF pathways resulting in reduced cell proliferation and increase sensitivity to therapy. Blue and yellow networks indicate shared pathways (INSR/IGF pathway) and protein domains (N- and C-domains), respectively. The node sizes are inversely proportional to the gene score rank determined by GeneMANIA. Shaded nodes indicate genes inputted into the software. Red circles are used to highlight key genes involved in the INSR/IGF pathway. The interacting network was generated from GeneMania. Microsoft PowerPoint v2013 was also used to make additional drawings including let-7 node, arrows indicating upregulation, inhibition and the subsequent possible effect of this inhibition INSR, insulin receptor; IGF1, insulin-like growth factor 1; IGF2, insulin-like growth factor 2; IGFBP, Insulin-like growth factor-binding protein; INS-IGF2, Insulin, isoform 2; INSL, Insulin-like; INSRR, insulin receptor-related receptor; INS, insulin; PAPPA2, pappalysin-2; RLN, relaxin.

Automatic matches of the figure's words to Homo sapiens gene names (unchecked): INS-IGF2, INSL5, RLN3, RLN2, RLN1, IGFBP4, INSL6, IGF2, INSR, IGF1, PAPPA2, IGFBP5, IGFBP1, INS, IGFBP6, IGFBP2, IGFBP3
